Organism: Parastagonospora nodorum SN15
Core enzymes: PR-PKS

Genes, in cluster order
- SN477 (SNOG_00477; XP_001791162.1; 1785 aa, -): polyketide synthase SN477

References: PMID 25326302, doi:10.1128/AEM.02745-14

The cluster makes (R)-mellein (FunBGCs FBGC00322).